Organism: Picosynechococcus sp. (strain ATCC 27264 / PCC 7002 / PR-6) (Agmenellum quadruplicatum)

Sub-pathway: 1,4-dihydroxy-2-naphthoate from chorismate
Step 7 of 7: 1,4-dihydroxy-2-naphthoyl-CoA hydrolase, gene SYNPCC7002_A1284, UniProt B1XL26, EC 3.1.2.28
  1,4-dihydroxy-2-naphthoyl-CoA + H2O = 1,4-dihydroxy-2-naphthoate + CoA + H(+) [RHEA:26309]
  Evidence for the pathway: by sequence model

Pathway: 1,4-dihydroxy-2-naphthoate biosynthesis (quinol/quinone metabolism) in Picosynechococcus sp. (strain ATCC 27264 / PCC 7002 / PR-6) (Agmenellum quadruplicatum).
